Participants:
- ubiquinone-8: CHEBI:61683; formula C49H74O4, charge 0; SMILES COC1=C(OC)C(=O)C(C/C=C(\C)CC/C=C(\C)CC/C=C(\C)CC/C=C(\C)CC/C=C(\C)CC/C=C(\C)CC/C=C(\C)CCC=C(C)C)=C(C)C1=O
- succinate [succinate(2−)]: CHEBI:30031; formula C4H4O4, charge -2; SMILES O=C([O-])CCC(=O)[O-]
- ubiquinol-8: CHEBI:61682; formula C49H76O4, charge 0; SMILES COc1c(O)c(C)c(C/C=C(\C)CC/C=C(\C)CC/C=C(\C)CC/C=C(\C)CC/C=C(\C)CC/C=C(\C)CC/C=C(\C)CCC=C(C)C)c(O)c1OC
- fumarate [fumarate(2−)]: CHEBI:29806; formula C4H2O4, charge -2; SMILES O=C([O-])/C=C/C(=O)[O-]
Reaction SMILES (left to right): COC1=C(OC)C(=O)C(C/C=C(\C)CC/C=C(\C)CC/C=C(\C)CC/C=C(\C)CC/C=C(\C)CC/C=C(\C)CC/C=C(\C)CCC=C(C)C)=C(C)C1=O.O=C([O-])CCC(=O)[O-]>>COC1=C(O)C(C)=C(C/C=C(\C)CC/C=C(\C)CC/C=C(\C)CC/C=C(\C)CC/C=C(\C)CC/C=C(\C)CC/C=C(\C)CCC=C(C)C)C(O)=C1OC.O=C([O-])/C=C/C(=O)[O-]
Status: approved, chemically balanced.

These participants make up RHEA:29187: ubiquinone-8 + succinate = ubiquinol-8 + fumarate
